Organism: Homo sapiens
Source: UniProt tissue, tissue

Members (8):
- COL21A1, EDNRA, HCN4, HTR4, KCNK1, SCN3B, SCN4B, TNNT2

Category: Atrium